Possible Drosophila melanogaster genes, matched automatically to the figure's text: Ppn, Bm, ko

Caption: Model of the mechanism underlying stalk formation regulated by Ppn carrying mucin-type O-glycans(A) In WT flies, hemocyte-secreted Ppn, which carries T antigen, promotes the formation of the stalk of third leg discs by suppressing the JAK/STAT signaling in adjacent epidermal cells. Ppn may facilitate the downregulation of this pathway by modulating the composition of the epidermal basement membrane (BM).(B) In dC1GalT1 mutant flies, the loss of dC1GalT1 in embryonic hemocytes leads to reduced Ppn secretion. This results in aberrant upregulation of JAK/STAT signaling in the epidermis, ultimately causing the failure of stalk formation. Reduced Ppn secretion may disrupt the integrity of the epidermal BM, thereby triggering JAK/STAT hyperactivation. KO, Keilin’s organ
Paper: Hemocyte-secreted papilin bearing mucin-type O-glycans regulates peripodial stalk formation via epidermal JAK/STAT signaling in Drosophila. Takashi J. Fuwa, et al. iScience. 2026 Mar 20;29(3). PMC12972715, F7
Pathway figure: Hemocyte-secreted papilin bearing mucin-type O-glycans regulates peripodial stalk formation via epidermal JAK/STAT signaling in Drosophila
